MNXR196203: p-coumaroyl-CoA:feruloyl-diketide-CoA C-coumaroyltransferase (thioester-hydrolysing and decarboxylating)

Reaction: (E)-4-coumaroyl-CoA (MNXM1363816) + Feruloyl-diketide-CoA (MNXM735433) + H2O (WATER) = demethoxycurcumin (MNXM1371659) + CO2 (MNXM13) + 4 H(+) (MNXM1) + 2 CoA (MNXM727276)
Mass and charge balanced.
Compounds:
- (E)-4-coumaroyl-CoA (MNXM1363816; chebi:85008), C30H38N7O18P3S, charge -4, SMILES CC(C)(COP(=O)([O-])OP(=O)([O-])OC[C@H]1O[C@@H](N2C=NC3=C2N=CN=C3N)[C@H](O)[C@@H]1OP(=O)([O-])[O-])[C@@H](O)C(=O)NCCC(=O)NCCSC(=O)/C=C/C1=CC=C(O)C=C1
- Feruloyl-diketide-CoA (MNXM735433; keggC:C17741), C33H46N7O20P3S, charge 0, SMILES COC1=CC(/C=C/C(=O)CC(=O)SCCNC(=O)CCNC(=O)[C@H](O)C(C)(C)COP(=O)(O)OP(=O)(O)OC[C@H]2O[C@@H](N3C=NC4=C3N=CN=C4N)[C@H](O)[C@@H]2OP(=O)(O)O)=CC=C1O
- H2O (WATER; mnx:WATER), H2O, charge 0, SMILES [H]O[H]
- demethoxycurcumin (MNXM1371659; chebi:65737), C20H18O5, charge 0, SMILES COC1=CC(/C=C/C(=O)CC(=O)/C=C/C2=CC=C(O)C=C2)=CC=C1O
- CO2 (MNXM13; chebi:16526), CO2, charge 0, SMILES O=C=O
- H(+) (MNXM1; mnx:PROTON), H, charge 1, SMILES [H+]
- CoA (MNXM727276; chebi:57287), C21H32N7O16P3S, charge -4, SMILES CC(C)(COP(=O)([O-])OP(=O)([O-])OC[C@H]1O[C@@H](N2C=NC3=C2N=CN=C3N)[C@H](O)[C@@H]1OP(=O)([O-])[O-])[C@@H](O)C(=O)NCCC(=O)NCCS
EC numbers: 2.3.1.-; 2.3.1.219 (demethoxycurcumin synthase)

The same reaction in each source database:
- Rhea 35139: (E)-feruloylacetyl-CoA + (E)-4-coumaroyl-CoA + H2O = demethoxycurcumin + CO2 + 2 CoA
- ModelSEED rxn14400 (p-coumaroyl-CoA:feruloyl-diketide-CoA C-coumaroyltransferase (thioester-hydrolysing and decarboxylating); R08809; p-coumaroyl-CoA:feruloyl-diketide-CoA C-coumaroyltransferase(thioester-hydrolysing and decarboxylating)): H2O + 4-Coumaroyl-CoA + Feruloyl-diketide-CoA = 2 CoA + CO2 + Demethoxycurcumin
